# Propamidine isetionate
KEGG drug D08436
Also called: Golden eye drops (TN)

Properties
Formula: C17H20N4O2. (C2H6O4S)2
Exact mass: 564.1560
Mol weight: 564.63

Efficacy
Antiprotozoal, Antiseptic, Disinfectant

Classification
Anatomical Therapeutic Chemical (ATC) classification > D DERMATOLOGICALS > D08 ANTISEPTICS AND DISINFECTANTS > D08A ANTISEPTICS AND DISINFECTANTS > D08AC Biguanides and amidines > D08AC03 Propamidine
Anatomical Therapeutic Chemical (ATC) classification > S SENSORY ORGANS > S01 OPHTHALMOLOGICALS > S01A ANTIINFECTIVES > S01AX Other antiinfectives > S01AX15 Propamidine

Comment
Amidine
ATC code: D08AC03 S01AX15
Chemical structure group: DG00424

Cross-references
CAS: 140-63-6
PubChem: 96025122
ChEBI: 87175
LigandBox: D08436
